The Pseudomonas phage F116 Holin (F116 Holin) Family (TC 1.E.25)
============================================================

Transporter Classification Database family. Class 1: Channels/Pores; subclass 1.E: Holins. Superfamily: Holin Holin II Superfamily.

The Pseudomonas phage F116 holin is a non-characterized holin homologous to one in Neisseria gonorrheae that has been characterized (Piekarowicz et al. 2007). Bioinformatic analysis of the genome sequence of N. gonorrhoeae revealed the presence of nine probable prophage islands. The genomic sequence of FA1090 identified five genomic regions (NgoPhi1 - 5) that are related to dsDNA lysogenic phage. The DNA sequences from NgoPhi1, NgoPhi2 and NgoPhi3 contained regions of identity. A region of NgoPhi2 showed high similarity with the Pseudomonas aeruginosa generalized transducing phage F116. NgoPhi1 and NgoPhi2 encode functionally active phages. The holin gene of NgoPhi1 (identical to that encoded by NgoPhi2), when expressed in E. coli, could substitute for the phage lambda S gene (Piekarowicz et al. 2007).